Organism: Homo sapiens

Regulation collected from pathway and interaction resources:
Binding partners, no direction known: ZNF217 [SPIKE; PMID 17130829, 19242095]

Intercellular roles and location: intracellular

Target: HDAC1+KDM1A+RCOR1
Identifier: complex of O60341_Q13547_Q9UKL0